ACOT2 (Homo sapiens): relations recorded in Comparative Toxicogenomics Database
Gene-to-gene relations here were derived automatically, often by joining two papers through a shared chemical. They need not mean that one gene acts on the other.

ACOT2 is affected by 2,3-dimethoxynaphthalene-1,4-dione [PMID 17547211]; CGP 52608 [PMID 28238834]; N(alpha)-methyl-L-tryptophan [PMID 31054353]; Rosiglitazone [PMID 21515302, 35337807]; Selenium [PMID 19244175]; Vitamin E [PMID 19244175]; acrylamide [PMID 32763439]; aflatoxin B1 [PMID 22100608, 30157460, 33354967]; aristolochic acid A [PMID 33212167]; benzatropine [PMID 34122009]; benzo[a]pyrene [PMID 26238291, 27901495, 32234424]; cadmium atom [PMID 35301059, 37325564]; clozapine [PMID 34122009]; copper(II) sulfate [PMID 19549813]; doxorubicin [PMID 29803840]; hydralazine [PMID 17183730]; isotretinoin [PMID 20436886]; nickel sulfate [PMID 16780908]; paracetamol [PMID 22230336, 29067470, 33387578]; perfluorobutanesulfonic acid [PMID 35337807]; perfluorodecanoic acid [PMID 35337807]; perfluorododecanoic acid [PMID 26168851, 35337807]; perfluoroheptanoic acid [PMID 35337807]; perfluorohexanesulfonic acid [PMID 28558994, 35337807]; perfluorohexanoic acid [PMID 35337807].
ACOT2 is affected by perfluorononanoic acid [PMID 32588087]; perfluorooctane-1-sulfonic acid [PMID 16221955, 18692542, 19162173, 20936131, 28558994, 32979393 and 1 more]; perfluorooctanesulfonamide [PMID 35337807]; perfluorooctanoic acid [PMID 16221955, 17681415, 19162173, 20936131, 23626681, 28511854 and 3 more]; perfluoroundecanoic acid [PMID 35337807]; phenol [PMID 17547211]; potassium chromate [PMID 22714537]; sodium arsenite [PMID 20371982, 22714537]; sulfluramid [PMID 35337807]; toluene [PMID 26717081]; urethane [PMID 28818685]; valproic acid [PMID 17183730].
ACOT2 is in a complex with RORA.